Organism: Homo sapiens

Receptors in cell-cell communication lists:
- CFTR (Cystic fibrosis transmembrane conductance regulator): listed by NicheNet v1; predicted
- GRID2 (Glutamate receptor ionotropic, delta-2): listed by NicheNet v1; predicted

Ligand: FAT2
Protein name: Protocadherin Fat 2